Reaction: H2O + Phosphatidylcholine <-> Carboxylate + 1-Acyl-sn-glycero-3-phosphocholine (SABIO-RK)
Pathways: Glycerophospholipid metabolism
KEGG Reaction: R01313 R01315
MetaNetX Reaction: MNXR147223

Echis carinatus: phospholipase A2 (EC 3.1.1.4).
  - Phosphatidylcholine + H2O => Carboxylate + 1-Acyl-sn-glycero-3-phosphocholine; rate law Michaelis-Menten; pH 7.5; concentration(Phosphatidylcholine) 0 to 0.0022 M, Km(Phosphatidylcholine) 0.00166 M, specific enz. activity 9.067e-06 mol s^-1 g^-1, concentration(unknown compound) 0.025 mg/ml